Subunit: AP1S1
Organism: Homo sapiens

Complexes listed under this subunit:
AP-1 adaptor complex: AP1G2, AP1S1, SLC18A3, LDLRAP1, AFTPH, SYNRG [Compleat; PMID 12451172, 9733768, 15758025, 10477754]